MNXR99497: FmnRD dependent monooxygenase methanesulfonate

Reaction: FMN (MNXM1364147) + formaldehyde (MNXM1364673) + sulfite (MNXM726339) + H2O (WATER) = methanesulfonate (MNXM1485) + Flavin mononucleotide reduced (MNXM162674) + O2 (MNXM735438)
Not balanced or not checked.
Compounds:
- FMN (MNXM1364147; chebi:17621), C17H21N4O9P, charge 0, SMILES CC1=C(C)C=C2C(=C1)N=C1C(=O)NC(=O)N=C1N2C[C@H](O)[C@H](O)[C@H](O)COP(=O)(O)O
- formaldehyde (MNXM1364673; chebi:16842), CH2O, charge 0, SMILES [H]C([H])=O
- sulfite (MNXM726339; chebi:17359), O3S, charge -2, SMILES O=S([O-])[O-]
- H2O (WATER; mnx:WATER), H2O, charge 0, SMILES [H]O[H]
- methanesulfonate (MNXM1485; chebi:25224), CH3O3S, charge -1, SMILES [H]C([H])([H])S(=O)(=O)[O-]
- Flavin mononucleotide reduced (MNXM162674; biggM:fmnRD)
- O2 (MNXM735438; chebi:15379), O2, charge 0, SMILES O=O

The same reaction in each source database:
- BiGG FDMO_1 (FmnRD dependent monooxygenase methanesulfonate): Formaldehyde + FMN C17H19N4O9P + H+ + H2O H2O + Sulfite = Methanesulfonate + O2 O2 + Flavin mononucleotide reduced C17H21N4O9P
